Possible Homo sapiens genes, matched automatically to the figure's text: IL10, STAT3, IL6, SOCS3, MAPK1, MAPK3, MAPK11, MAPK12, MAPK13, MAPK14, MAPK8, MAPK9, MAPK10, CRK, AIMP2, GRAP2, AHSA1, POLDIP2, HMOX1, IL1RN, IL6R

Caption: IL-10 promotes a STAT3-mediated anti-inflammatory response characterized by reduced expression of pro-inflammatory cytokines and increased expression of anti-inflammatory targets. Persistent activation of STAT signaling by IL-10 results in a pro-inflammatory response characterized by the up-regulation of STAT1-dependent CXCL9 target. In these conditions, RvD1 limits excessive overactivation of the STAT pathway while maintaining the IL-10-induced anti-inflammatory response via positive regulation of HO-1 through the p38 MAPK pathway. The p38 MAPK pathway also signals the actions of RvD1 on IL-1ra, a natural inhibitor of the pro-inflammatory actions of IL-1β.
Paper: Signaling and Immunoresolving Actions of Resolvin D1 in Inflamed Human Visceral Adipose Tissue. Esther Titos, et al. J Immunol. ;197(8):3360-3370. PMC5101161, F8
Pathway figure: Signaling and Immunoresolving Actions of Resolvin D1 in Inflamed Human Visceral Adipose Tissue
